Pathway figure: Specific Phosphorylation of Histone Demethylase KDM3A Determines Target Gene Expression in Response to Heat Shock
Paper: Specific Phosphorylation of Histone Demethylase KDM3A Determines Target Gene Expression in Response to Heat Shock. Mo-bin Cheng, et al. PLoS Biol. 2014 Dec;12(12):e1002026. PMC4275180, F7
Automatic matches of the figure's words to Homo sapiens gene names (unchecked): KDM3A, DEFA1, CBX5, DEFA1B, STAT1, RPS6KA5, SMARCA4

Caption: . Schematic of a two-step model of HS-induced gene activation via the MSK1-p-KDM3A-Stat1 pathway.
